Pathway figure: NFKB signaling pathway regulated autophagy and EMT
Paper: Crosstalk between autophagy and epithelial-mesenchymal transition and its application in cancer therapy. Hong-Tao Chen, et al. Mol Cancer. 2019;18:101. PMC6533683, F7
Possible Homo sapiens genes, matched automatically to the figure's text: SNAI1, SNAI2, TWIST1, GEMIN2, TNF, NFKB1, GSK3B

Caption: NF-κB signaling pathway regulated autophagy and EMT. NF-κB activation increased transcriptional activation of EMT regulator genes expression via binding directly to the sites of EMT transcription factors, including SNAIL1, SLUG, TWIST1, and SIP1 promoter. In addition, TNF-α–mediated stability of SNAIL protein is strengthened by GSK3β activity, which is dependent on NF-κB activation. Furthermore, NF-κB binding to MMPs promotes SNAIL transcription. NF-κB can down-regulate autophagy by inhibiting Beclin-1, an initiator of autophagy. However, autophagy activation suppresses ROS–NF-κB signaling to down-regulate MMPs expression, contributing to EMT inhibition
